A biochemical reaction

## Equation
UDP-N-acetyl-2-amino-2-deoxy-D-glucuronate <=> UDP-N-acetyl-alpha-D-xylosamine + CO2

## Compounds
  CO2 (C00011, CO2)
  UDP-N-acetyl-2-amino-2-deoxy-D-glucuronate (C04573, C17H25N3O18P2)
  UDP-N-acetyl-alpha-D-xylosamine (C22938, C16H25N3O16P2)

## Substrate-product pairs
  UDP-N-acetyl-2-amino-2-deoxy-D-glucuronate / UDP-N-acetyl-alpha-D-xylosamine (RC00508)

## Pathways
  Biosynthesis of various nucleotide sugars (map00541)
  Metabolic pathways (map01100)
  Biosynthesis of nucleotide sugars (map01250)

## Modules
  UDP-XylNAc biosynthesis, UDP-GlcNAc => UDP-XylNAc (M01005)

The reaction described above: UDP-N-acetyl-alpha-D-glucosaminuronate carboxy-lyase
KEGG reaction R13350

## Enzymes
  UDP-N-acetyl-alpha-D-glucosaminuronate decarboxylase (EC 4.1.1.128)

## Orthologs
  UDP-N-acetyl-alpha-D-glucosaminuronate decarboxylase (wcaG, K27853)
